MNE1 (SGD:S000005877)
GO-CAM causal activity model. Organism: Saccharomyces cerevisiae S288C.

Annotated activities:
- MNE1 has no recorded molecular function [no data found: GO_REF:0000015]
- MNE1 acts in mitochondrial mRNA processing [mutant phenotype: PMID 21257754]
- MNE1 acts in Group I intron splicing [mutant phenotype: PMID 21257754]
Other statements:
- MNE1 (located in cytoplasm) [high throughput direct assay: PMID 24390141]
- MNE1 (located in mitochondrial matrix) [direct assay: PMID 21257754]
- MNE1 (located in mitochondrion) [high throughput direct assay: PMID 14562095]
- MNE1 (part of ribonucleoprotein complex) [direct assay: PMID 21257754]